# Periplasmic beta-glucosidase (bglX, b2132, UniProt P33363); also called Beta-D-glucoside glucohydrolase, Cellobiase, Gentiobiase

Organism: Escherichia coli K-12 MG1655
EC: 3.2.1.21
Location: Periplasm
General function: Involved in hydrolase activity, hydrolyzing O-glycosyl compounds
Specific function: Hydrolysis of terminal, non-reducing beta-D- glucosyl residues with release of beta-D-glucose

## Reactions
Cellobiose + Water <=> 2 b-D-Glucose (R00026)
Cellulose + Water <=> Cellulose + b-D-Glucose
D-Glucoside + Water <=> ROH + alpha-D-Glucose
Cyanoglycoside + Water <=> Cyanohydrin + D-Glucose
cis-beta-D-Glucosyl-2-hydroxycinnamate + Water <=> cis-2-Hydroxycinnamate + D-Glucose

## Metabolites
alpha-D-Glucose; alpha-Lactose; b-D-Glucose; Cellobiose; D-Galactose; D-Glucose; Water

## Gene Ontology
Function: catalytic activity; hydrolase activity; hydrolase activity, acting on glycosyl bonds; hydrolase activity, hydrolyzing O-glycosyl compounds
Process: carbohydrate metabolic process; metabolic process; primary metabolic process

## References
PMID 9278503, PMID 16738553